mmu-miR-532-3p
Mus musculus, miRTarBase

Content: experimentally tested microRNA to target interactions; genes are those of the organism named

Weak evidence from HITS-CLIP, PMID 21258322 (24):
- Larp1 (La ribonucleoprotein 1, translational regulator)
- Tstd3 (thiosulfate sulfurtransferase (rhodanese)-like domain containing 3)
- Angel2 (angel homolog 2)
- Ptp4a3 (protein tyrosine phosphatase 4a3)
- Grap (GRB2-related adaptor protein)
- Ky (kyphoscoliosis peptidase)
- Cx3cr1 (C-X3-C motif chemokine receptor 1)
- Btrc (beta-transducin repeat containing protein)
- Cntn2 (contactin 2)
- Kcnk6 (potassium inwardly-rectifying channel, subfamily K, member 6)
- Arhgap23 (Rho GTPase activating protein 23)
- Pcdhb5 (protocadherin beta 5)
- Oxsm (3-oxoacyl-ACP synthase, mitochondrial)
- Tbc1d8b (TBC1 domain family, member 8B)
- Nav2 (neuron navigator 2)
- Ptprj (protein tyrosine phosphatase receptor type J)
- Trim60 (tripartite motif-containing 60)
- Hspb7 (heat shock protein family B (small) member 7)
- Wdr25 (WD repeat domain 25)
- Tmem38b (transmembrane protein 38B)
- Maoa (monoamine oxidase A)
- Depdc5 (DEP domain containing 5)
- Nat8f3 (N-acetyltransferase 8 (GCN5-related) family member 3)
- Eif4g2 (eukaryotic translation initiation factor 4, gamma 2)

Weak evidence from HITS-CLIP, PMID 23142080 (1):
Bicd2
